Organism: Pelagibacter ubique (strain HTCC1062)

Sub-pathway: GMP from XMP (L-Gln route)
Step 1 of 1: GMP synthase [glutamine-hydrolyzing], gene guaA (SAR11_0651), UniProt Q4FMW8, EC 6.3.5.2
  XMP + L-glutamine + ATP + H2O = GMP + L-glutamate + AMP + diphosphate + 2 H(+) [RHEA:11680]
  Function: Catalyzes the synthesis of GMP from XMP.
  Evidence for the pathway: by sequence model

Pathway: GMP biosynthesis (purine metabolism) in Pelagibacter ubique (strain HTCC1062).
